Pathway: isopentenyl diphosphate biosynthesis via DXP pathway
Organism: Sinorhizobium fredii (strain NBRC 101917 / NGR234)

Class: Isoprenoid biosynthesis

Sub-pathway: isopentenyl diphosphate from 1-deoxy-D-xylulose 5-phosphate
Step 1 of 6: 1-deoxy-D-xylulose 5-phosphate reductoisomerase, gene dxr (NGR_c30680), UniProt C3M9M8, EC 1.1.1.267
  1-deoxy-D-xylulose 5-phosphate + NADPH + H(+) => 2-C-methyl-D-erythritol 4-phosphate + NADP(+) [RHEA:13717]
  Cofactors: Mg(2+), Mn(2+)
  Evidence for the pathway: by sequence model
Step 5 of 6: 4-hydroxy-3-methylbut-2-en-1-yl diphosphate synthase (flavodoxin), gene ispG (NGR_c32790), UniProt C3MAL6, EC 1.17.7.3
  (2E)-4-hydroxy-3-methylbut-2-enyl diphosphate + oxidized [flavodoxin] + H2O + 2 H(+) = 2-C-methyl-D-erythritol 2,4-cyclic diphosphate + reduced [flavodoxin] [RHEA:43604]
  Cofactors: [4Fe-4S] cluster
  Function: Converts 2C-methyl-D-erythritol 2,4-cyclodiphosphate (ME-2,4cPP) into 1-hydroxy-2-methyl-2-(E)-butenyl 4-diphosphate.
  Evidence for the pathway: by sequence model
